Reduction, Angiogenesis leads to Impairment, Endothelial network
Key event relationship 36, AOP-Wiki
Upstream event: Reduction, Angiogenesis
Downstream event: Impairment, Endothelial network

Part of:
- Disruption of VEGFR Signaling Leading to Developmental Defects (AOP 43)

Description:
Blood vessel morphogenesis requires coordinated control of endothelial cell (EC) and supportive mural cells staged to develop interconnected networks required for a fully functional circulatory system. Formation of endothelial networks in vivo and in vitro are dependent on VEGF-Notch-Dll4 signaling that determines EC specification and sprouting outgrowth to form microvessels that lumenize for blood circulation. Cell motility, proliferation, differential cell adhesion) are indispensable for multicellular tubular networks to emerge in vivo or in vitro [Nguyen et al. 2017; Toimela et al. 2017; Pauty et al. 2018; van Duinen et al. 2019a and 2019b; Zurlinden et al. 2020]. In HUVEC cells, VEGFR2 activates phospholipase PLCβ3 generating a second messenger (inositol-3-phosphate) that promotes EC migration (CDC42 activation) and suppresses EC proliferation (cell cycle progression) [Bhattacharya et al. 2009]. The ephrins couple VEGF signaling to endothelial patterning [Patan, 2000]. Unlike VEGFR2 activation, EPH-class receptor tyrosine kinase activation requires direct contact between cells expressing a receptor (EPH) and complementary ligand (EFN). Ephrin-B4 expression (Efnb4) in the mouse embryo co-localizes with its Ephb2 receptor in developing arterial endothelial cells and with its Ephb4 receptor in prospective venous endothelial cells. This partitioning of prospective arterial and venous counterparts stimulates microvascular density [Wang et al. 1998]. A ToxCast signature for embryonic vascular disruption (pVDCs) built with bioactivity profiling data from functional assays on genes for developmental angiogenesis was 87% accurate when anchored to empirical observations on 38 chemicals summed across 10 in vitro platforms across endothelial network formation [Saili et al. 2019].

Weight of evidence:
Biological Plausibility: Endothelial network formation is dependent on proper regulation of angiogenic sprouting. Cell migration requires precise control, which is altered or lost when tumor cells become invasive and metastatic [Muller et al. 2002].
Empirical Evidence: Compounds that disrupt angiogenic sprouting behaviors [Belair et al. 2016] also disrupt endothelial tubular network formation [Nguyen et al. 2016]. Activation of VEGFA signaling expands the arterial cell population at the expense of venous cells during vasculogenesis of the axial vessels in zebrafish; Vegfa deficiency interferes with the pathfinding of intersegmental vessels (ISVs) and a loss of a cranial vasculature [Jin et al. 2017]. A zebrafish embryo vascular model in conjunction with a mouse endothelial cell model revealed a plethora of vascular perturbations including malformed ISVs, uncondensed caudal vein plexus, hemorrhages and cardiac edema [McCollum et al. 2017]. Ephrin-B4 expression (Efnb4) in the mouse embryo co-localizes with its Ephb2 receptor in developing arterial endothelial cells and with its Ephb4 receptor in prospective venous endothelial cells. This partitioning of prospective arterial and venous counterparts stimulates microvascular density [Wang et al. 1998].
Uncertainties and Inconsistencies: Downregulating the VEGF signaling pathway in early zebrafish embryos, while affecting the number of angioblasts, did not appear to affect their migratory behaviors [Jin et al. 2005]. These findings indicate that chemical effects on developmental angiogenesis may be cell-specific, stage-dependent, and regionally selective. The progression of chemical effects on blood vessel morphogenesis in vivo is complicated by uncertainties that reflect the recovery potential or natural selection of an exposed embryo. Improved molecular understanding is necessary to understand the complex variables for these effects.
Quantitative Understanding of the Linkage: A ToxCast signature for potential Vascular Disrupting Chemical (pVDC) [Knudsen and Kleinstreuer, 2011; Kleinstreuer et al. 2013] has been tested for predictivity [Saili et al. 2019]. The pVDC signature included biochemical features for three receptor systems prominent in developmental angiogenesis (receptor tyrosine kinases for growth factor signals; the urokinase-type plasminogen activator (uPA) system that functions in VEGFR2-induced changes to focal adhesion and extracellular matrix (ECM) degradation during sprout progression; and G-protein coupled receptors (GPRCs) for angiogenic cytokines and chemokines) [Knudsen et al. 2011; Sipes et al. 2013; Kleinstreuer et al. 2014] (see image below). The battery of assays represented 21 ToxPi slices (see below) for a ToxPi [Marvel et al. 2018] based profile of Aop43 in sectors for G-protein coupled receptors (red-orange), receptor tyrosine kinases (blue-purple), and uPAR system (green-yellow) [Knudsen and Kleinstreuer, 2011; Kleinstreuer et al. 2013]. 38 ToxCast chemicals were selected for targeted testing by different laboratories having expert-qualified in vitro assays that are sensitive to, or specific for, different stages of the angiogenesis cycle (e.g., activation, sprouting, migration, tubulogenesis, vascular patterns). The ToxPi prediction was 87% accurate when in vitro observations were summed across all 10 platforms [Saili et al. 2019]. This shows the value of Aop43 in combining HTS data from ToxCast with biological knowledge of the angiogenesis cycle derived from curated knowledge from genetic mouse models – in this case for developmental angiogenesis, that establishes a course of predictivity from sprouting to patterning [Saili et al. 2019]. The U.S. EPA SeqAPASS tool revealed how the genetic signature may have evolved phylogenetically [Tal et al. 2017].
Response-response Relationship: Consequences of Vatalnib exposure to early zebrafish embryos was maintained for inhibition of ISV sprouting progression (0.07 µM) at 72 hours post-fertilization (hpf), dysmorphogenesis at 120 hpf (0.22 µM), and adult survival at 10 days (0.70 µM) [Tal et al. 2014]. The progression of critical concentrations through development and adult stages may be explained by recovery or natural selection processes.
Known modulating factors: The importance of canonical and non-canonical Wnt signaling in embryonic development and tissue homeostasis is widely known for its ability to influence cell movement, ECM degradation and paracrine signaling [Sedgwick et al. 2016]. Differences in Wnt signaling could, for example, contribute to the differential recovery processes in the embryo across space and time.
Domain of Applicability: Morphology of endothelial networks with regards to their completeness and complexity is a feature dependent on cell-cell signaling within the endothelial network as well as their microenvironment with regards to the ECM and other cell types. A critical effect on developmental angiogenesis aligns with the Gene Ontology (GO) term GO:001885 ‘endothelial cell development’, which is defined as “The progression of an endothelial cell over time, from its formation to the mature structure” and/or GO:0045601, ‘regulation of endothelial cell differentiation’, defined as “Any process that stops, prevents, or reduces the frequency, rate or extent of endothelial cell differentiation”. Differences exist among the 119 genes mapped to this annotation in the Mouse Gene Ontology Browser (http://www.informatics.jax.org/vocab/gene_ontology/, last accessed November 30, 2021).

Biological plausibility:
Endothelial network formation is dependent on proper regulation of angiogenic sprouting.

Empirical evidence:
Compounds that disrupt angiogenic sprouting behaviors [Belair et al. 2016] also disrupt endothelial tubular network formation [Nguyen et al. 2016].

Quantitative understanding:
Linking the ToxCast assays from the putative Vascular Disrupting Chemical (pVDC) signature to sprouting:
The ephrins (EFNA1 and EFNB2 in particular) couple VEGF signaling to angiogenic sprouting during early development of the embryonic vasculature (vasculogenesis, angiogenesis). The ToxCast pVDC signature included features for EPH-receptor tyrosine kinase biochemical activity (increased or decreased) for receptors EPHA1, EPHA2, EPHB1 and EPHB2 via their cognate cell membrane-anchored ligands (EFNAs). In contrast to the ephrin system, a number of chemicals had activity on diverse assays for urokinase-type plasminogen activator (uPA). That system, consisting of uPA (4 features) and its GPI-anchored receptor, uPAR (8 features) - both assayed in the BioMAP System [Kleinstreuer et al. 2014], functions in VEGFR2-induced changes to focal adhesion and extracellular matrix (ECM) degradation at the leading edge of endothelial cells during angiogenic sprouting. Binding of uPA to uPAR results in serine-protease conversion of plasminogen to plasmin that initiates a proteolytic cascade leading to degradation of the basement membrane and angiogenic sprouting. The uPA proteolytic cascade is suppressed by the serine protease inhibitor, endothelial plasminogen activator inhibitor type 1 (PAI1). The PAI1/uPA/uPAR assays report chemical effects on the system (up or down) across diverse cellular platforms: 4H, 3C, CASM3C, and hDFCGF noted above; BE3C (human bronchial epithelial cells stimulated with IL-1β + TNFα + IFNϒ); and KF3T (human keratinocytes + fibroblasts stimulated with IL-1β + TNFα + IFNϒ + TGF-β). The pVDC signature has features for thrombomodulin (THBD) and the thromboxane A2 (TBXA2) receptor that participate in the regulation of endothelial migration during angiogenic sprouting. THBD is a type I transmembrane glycoprotein that mediates regulator of uPA/uPAR and TBXA2 is an angiogenic eicosanoid generated by endothelial cyclooxygenase-2 (COX-2) following VEGF- or bFGF stimulation. THBD protein expression was monitored in the 3C and CASM3C BioMAP systems (up, down) and TBXA2 was assayed for ligand binding in the NovaScreen platform.
Angiogenic cytokines and chemokines: the pVDC signature aggregates features for LPS-induced TNFα protein expression (see BioMAP descriptor above), nuclear factor-kappa B (NFkB) mediated reporter gene activation (Attagene; cis- configuration), and caspase 8 enzymatic activity (NovaScreen; inhibition or activation). TNFα is a proinflammatory cytokine that can promote angiogenesis indirectly through NFkB-mediated expression of angiogenic growth factors, or inhibit angiogenesis by direct effects on endothelial proliferation and survival. The pVDC signature also aggregates features for signaling activity of the pro-angiogenic cytokines interleukin-1 alpha (IL1a, a macrophage-derived activator of TNFα) and interleukin 6 (IL6). These cytokines act through the G-protein coupled receptors (GPCRs) IL1R and IL6R, respectively. CXCL8 (chemokine (C-X-C motif) ligand 8), formerly known as interleukin 8 (IL8), is angiogenic through its cognate GPCRs (CXCR1, CXCR2). In contrast to CXCL8, the chemokines CXCL9 (alias MIG, monokine induced by IFNϒ) and CXCL10 (alias IP10, interferon-inducible cytokine IP-10) are considered anti-angiogenic through their cognate receptor, CXCR3.

Taxonomic applicability:
Blood vessel development utilizes highly conserved molecular pathways that are active across vertebrate species. A zebrafish embryo vascular model in conjunction with a mouse endothelial cell model identified 28 potential vascular disruptor compounds (pVDCs) from ToxCast. These exposures invoked a plethora of vascular perturbations in the zebrafish embryo, including malformed intersegmental vessels, uncondensed caudal vein plexus, hemorrhages and cardiac edema; 22 of the also inhibited endothelial endothelial tubulogenesis in an yolk-sac-derived endothelial cell line [McCollum et al. 2016]. The U.S. EPA SeqAPASS tool revealed that key nodes in the ontogenetic regulation of angiogenesis have evolved across diverse species [Tal et al. 2016].

References:
Belair D, Schwartz MP, Knudsen T and Murphy WL. Human iPSC-Derived Endothelial Cell Sprouting Assay in Synthetic Hydrogel Arrays. Acta Biomaterialia 2016. (in press).
Kleinstreuer NC, Yang J, Berg EL, Knudsen TB, Richard AM, Martin MT, et al. Phenotypic screening of the ToxCast chemical library to classify toxic and therapeutic mechanisms. Nat Biotechnol. 2014 Jun;32(6):583-91. PubMed PMID: 24837663.
McCollum CW, Vancells JC, Hans C, Vazquez-Chantada M, Kleinstreuer N, Tal T, Knudsen T, Shah SS, Merchant FA, Finnell RH, Gustafsson JA, Cabrera R and Bondesson M. Identification of vascular disruptor compounds by a tiered analysis in zebrafish embryos and mouse embryonic endothelial cells. 2016 (in preparation).
Nguyen EH, Daly WT, Le NNT, Belair DG, Schwartz MP, Lebakken CS, Ananiev GE, Saghiri A, Knudsen TB, Sheibani N and Murphy WL. Identification of a synthetic alternative to matrigel for the screening of anti-angiogenic compounds. 2016 (in preparation).
Tal T, Kilty C, Smith A, LaLone C, Kennedy B, Tennant A, McCollum C, Bondesson M, Knudsen T, Padilla S and Kleinstreuer N. Screening for chemical vascular disruptors in zebrafish to evaluate a predictive model for developmental vascular toxicity. Reprod Toxicol (submitted).